RHEA:32259: 6-deoxy-5-ketofructose 1-phosphate synthase

Enzyme classification: EC 2.2.1.11, 6-deoxy-5-ketofructose 1-phosphate synthase
Equation: beta-D-fructose 1-phosphate + methylglyoxal = 1-deoxy-D-threo-hexo-2,5-diulose 6-phosphate + D-glyceraldehyde
Participants:
- beta-D-fructose 1-phosphate [β-D-fructofuranose 1-phosphate(2−)]: CHEBI:138881; formula C6H11O9P, charge -2; SMILES O=P([O-])([O-])OC[C@@]1(O)O[C@H](CO)[C@@H](O)[C@@H]1O
- methylglyoxal: CHEBI:17158; formula C3H4O2, charge 0; SMILES CC(=O)C=O
- 1-deoxy-D-threo-hexo-2,5-diulose 6-phosphate [1-deoxy-D-threo-hexo-2,5-diulose 6-phosphate(2−)]: CHEBI:58861; formula C6H9O8P, charge -2; SMILES CC(=O)[C@@H](O)[C@H](O)C(=O)COP(=O)([O-])[O-]
- D-glyceraldehyde: CHEBI:17378; formula C3H6O3, charge 0; SMILES O=C[C@H](O)CO
Reaction SMILES (left to right): O=P([O-])([O-])OC[C@@]1(O)O[C@H](CO)[C@@H](O)[C@@H]1O.[H]C(=O)C(C)=O>>CC(=O)[C@@H](O)[C@H](O)C(=O)COP(=O)([O-])[O-].[H]C(=O)[C@H](O)CO
Status: approved, chemically balanced.
Cross-references: KEGG R10050; MetaCyc RXN-13144

Enzymes curated in Swiss-Prot (1 proteins, 1 organisms):
- Methanocaldococcus jannaschii (strain ATCC 43067 / DSM 2661 / JAL-1 / JCM 10045 / NBRC 100440) (Methanococcus jannaschii): MJ1585, Fructose-bisphosphate aldolase/6-deoxy-5-ketofructose 1-phosphate synthase (Q58980; experimental; PMID:17014089)

Literature: PMID:17014089, PMID:18318840
